TGFBR3 regulates activin signaling

Organism: Homo sapiens
Source: Reactome R-HSA-9839406

Part of: Signaling by TGFBR3

This subpathway describes the regulation of activin signaling by TGFBR3. TGFBR3 binds with Inhibin A, which is also a ligand for TGFBR3 and inhibits activin/BMP signaling by binding competititively to ACVR2A receptor and BMPRII (Esparza-Lopez et al., 2001, Lewis et al., 2000, Wiater et al., 2003).
References, PMID: 11278442, 12493742, 10746731

Steps in order:

Step 1. Inhibin-A binding to TGFBR3
Binding competition experiments indicate that TGFBR3 (uromoduline‑related region) binds inhibin and TGF‑β with the following relative affinities: TGF‑β2 > inhibin A > TGF‑β1. The present results suggest that betaglycan ectodomain of TGFBR3 contain two independent ligand binding domains that can perform specialized functions as co‑receptors of distinct members of the TGF‑β superfamily (Espara-Lopez et al.,2001)
Equation: INHIBIN-A [extracellular region] + TGFBR3_mem [plasma membrane] => INHIBIN-A:TGFBR3 [plasma membrane]
Where:
  INHIBIN-A = complex of INHBA, INHA
  INHIBIN-A:TGFBR3 = complex of INHIBIN-A, TGFBR3_mem
References, PMID: 11278442
Follows, from another pathway: TGFBR3 translocation to plasma membrane (in TGFBR3 PTM regulation)
Leads to: step 2

Step 2. InhibinA-TGFBR3 binding to ACVR2A
TGFBR3 (Betaglycan) binds inhibinA with high affinity and enhances binding in cells co-expressing ACVR2A (Activin Receptor II) and TGBFR3. ACVR2A (Activin Receptor II) is also co-receptor for Activin signalling. Inhibin-TGFBR3 binding to ACVR2A results in a competitive antagonism of Activin signaling (Lewis et al., 2000).
Also, TGFBR3 inhibits BMP signaling by 2 mechanisms: 1. Inhibin competes with BMP7 for type II activin receptors, and this competition is facilitated by TGFBR3 (betaglycan), 2. TGFBR3 also enables inhibin to bind to and compete with BMP2 for binding to the BMP-specific type II receptor BMPRII, which does not bind inhibin in the absence of TGFBR3 (Wiater et al, 2003)
Equation: INHIBIN-A:TGFBR3 + ACVR2A => INHIBIN-A:TGFBR3:ACVR2A
Takes place in: plasma membrane
Where:
  INHIBIN-A:TGFBR3:ACVR2A = complex of INHIBIN-A:TGFBR3, ACVR2A
References, PMID: 12493742, 10746731

Members (4): ACVR2A, INHA, INHBA, TGFBR3